Pathway figure: Model deciphering the signalling pathway hijacked by EspT leading to induction of inflammatory responses in macrophages
Paper: The WxxxE effector EspT triggers expression of immune mediators in an Erk/JNK and NF-κB-dependent manner. Benoit Raymond, et al. Cell Microbiol. ;13(12):1881-1893. PMC4977063, Fig. 7
Text mining of the figure suggests these Homo sapiens genes: IL1B, CDC42, RAC1, IL16

Caption: A model deciphering the signalling pathway hijacked by EspT leading to induction of inflammatory responses in macrophages. Translocated EspT activates Rac1 and Cdc42 leading to bacterial internalization in a microfilament (black dash lines)-dependent manner. Activation of Rac1 upregulates COX-2, Il-8 and Il-1β genes expression and the secretions of PGE2 and Il-1β through Erk, JNK and NF-κB pathways. The dash red lines represent the targets of the specific inhibitors used in this study. EspT appears to antagonize the inhibitory impact of immunosuppressive effectors translocated by EPEC.
